Relations of Homo sapiens MPP4 in Comparative Toxicogenomics Database, through Pathway Commons
Gene-to-gene relations here were derived automatically, often by joining two papers through a shared chemical. They need not mean that one gene acts on the other.

MPP4 is affected by 2-palmitoylglycerol [PMID 37199045]; Arsenic Trioxide [PMID 26705709]; CGP 52608 [PMID 28238834]; aflatoxin B1 [PMID 27153756]; all-trans-retinoic acid [PMID 23724009]; aristolochic acid A [PMID 33212167]; benzo[a]pyrene [PMID 27901495]; cobalt dichloride [PMID 19320972]; dioxygen [PMID 26516004]; formaldehyde [PMID 28937961]; potassium chromate [PMID 22714537]; propanal [PMID 26079696]; silicon dioxide [PMID 25895662]; temozolomide [PMID 31758290].
MPP4 is in a complex with RORA.